EOS1 (SGD:S000005024)
GO-CAM causal activity model. Organism: Saccharomyces cerevisiae S288C.

Annotated activities:
- EOS1 has no recorded molecular function [no data found: GO_REF:0000015]
- EOS1 acts in protein N-linked glycosylation [mutant phenotype: PMID 17187761]
- EOS1 acts in cellular response to oxidative stress [mutant phenotype: PMID 17187761]
Other statements:
- EOS1 (located in endoplasmic reticulum membrane) [direct assay: PMID 17187761]
- EOS1 (located in endoplasmic reticulum) [high throughput direct assay: PMID 26928762]